Organism: Lactobacillus johnsonii (strain CNCM I-12250 / La1 / NCC 533)

Sub-pathway: CTP from cytidine
Step 1 of 3: Uridine kinase, gene udk (LJ_0763), UniProt Q74KI9, EC 2.7.1.48
  uridine + ATP = UMP + ADP + H(+) [RHEA:16825]
  cytidine + ATP = CMP + ADP + H(+) [RHEA:24674]
  Location: Cytoplasm
  Evidence for the pathway: by sequence model

Pathway: CTP biosynthesis via salvage pathway (pyrimidine metabolism) in Lactobacillus johnsonii (strain CNCM I-12250 / La1 / NCC 533).
